An enzyme

[Reaction]
  neryl diphosphate = beta-phellandrene + diphosphate

[Reactions in KEGG]
  Neryl diphosphate <=> beta-Phellandrene + Diphosphate (R09687)

[Substrates]
  neryl diphosphate

[Products]
  beta-phellandrene; diphosphate

This enzyme is beta-phellandrene synthase (neryl-diphosphate-cyclizing).
EC 4.2.3.51
Class: Lyases > Carbon-oxygen lyases > Acting on phosphates
Systematic name: neryl-diphosphate diphosphate-lyase [cyclizing; beta-phellandrene-forming]
Also called: phellandrene synthase 1; PHS1; monoterpene synthase PHS1

[Comment]
  The enzyme from Solanum lycopersicum has very poor affinity with geranyl diphosphate as substrate. Catalyses the formation of the acyclic myrcene and ocimene as major products in addition to beta-phellandrene [1].

[Orthologs]
  beta-phellandrene synthase (neryl-diphosphate-cyclizing) (PHS1, K18116)

[History]
  EC 4.2.3.51 created 2010

[References]
  Schilmiller AL et al. Monoterpenes in the glandular trichomes of tomato are synthesized from a neryl diphosphate precursor rather than geranyl diphosphate. Proc Natl Acad Sci U S A 106:10865-70 (2009) PMID:19487664
